One subsystem of Lesiczka2024 - Genome-scale metabolic model of Rickettsia helvetica (BioModels MODEL2404170002), a genome-scale metabolic model of Rickettsia helvetica: 1 reaction and 2 genes.
The model assigns no subsystems; reactions are grouped by the KEGG pathway of their KEGG reaction, so a group may be only a fragment of its pathway.

- UDPglucose <-> UDPgalactose in the cytosol. UDPglucose 4-epimerase (EC 5.1.3.2), encoded by Ir9_Rh_00186 or Ir9_Rh_01058.

Genes: Ir9_Rh_00186, Ir9_Rh_01058

Subsystem: Galactose metabolism